Pathway figure: Cell Surface Area and Membrane Folding in Glioblastoma Cell Lines Differing in PTEN and p53 Status
Paper: Cell Surface Area and Membrane Folding in Glioblastoma Cell Lines Differing in PTEN and p53 Status. Simon Memmel, et al. PLoS One. 2014;9(1):e87052. PMC3909012, F7
Text mining of the figure suggests these Homo sapiens genes: PTEN, MDM2, MTOR, FAS

Caption: The cell lines are arranged in ascending order according to the degree of membrane folding, probed by the area-specific membrane capacitance C m. Resulting from the deficiency of either PTEN (U87-MG), p53 (GaMG), or both proteins (U373-MG and SNB19), the overexpression of mTOR () promotes synthesis of proteins and lipids which can be used for the plasma membrane production. The amplified membrane synthesis may lead to the excessive membrane area and folding as reflected, respectively, by a very large C C value of GaMG cells and increased C m data of U373-MG and SNB19 cells. In addition to deregulation of the PI3K/AKT/mTOR and p53 pathways, the large surface areas of GaMG and U373-MG cells (C C = 28.8 and 25.3 pF) may be associated with the increased levels of fatty acid synthase (FAS, 0.56–0.57 a.u.), a key enzyme of the lipogenic pathway.
